# Germ Cell Cancer
Organism: Homo sapiens
Source: DisGeNet, disease

Members (15):
1. ATF7IP, BUB1B, CD9, DMRT1, DPPA3, ERCC1, ERCC4, GDF3, KITLG, NANOG, PHC1, POU5F1, SCNN1A, SLC2A3, TRIP13